Type: synthetic organic

Targets:
CYP4A11 [CYP4A11] (inhibitor, inhibition; pIC50 7.7; human; PMID 29976573)
CYP4F12 [CYP4F12] (inhibitor, inhibition; pIC50 5.5; human; PMID 29976573)
CYP4F2 [CYP4F2] (inhibitor, inhibition; pIC50 7.9; human; PMID 29976573)
CYP4F3 [CYP4F3] (inhibitor, inhibition; pIC50 7.0; human; PMID 29976573)

Ligand: HET0016